Reaction: PMF [side 1] + 1(F)-beta-D-fructosylsucrose [side 1] = PMF [side 2] + 1(F)-beta-D-fructosylsucrose [side 2]
Mass and charge balanced. Transport between compartments.
Compounds:
- PMF (MNXM01; mnx:PMF), H, charge 1, SMILES [H+]
- 1(F)-beta-D-fructosylsucrose (MNXM6568; chebi:16885), C18H32O16, charge 0, SMILES OC[C@H]1O[C@@](CO)(OC[C@@]2(O[C@H]3O[C@H](CO)[C@@H](O)[C@H](O)[C@H]3O)O[C@H](CO)[C@@H](O)[C@@H]2O)[C@@H](O)[C@@H]1O

The same reaction in each source database:
- ModelSEED: H+ [outside] + 1F-beta-D-Fructosylsucrose [outside] = H+ [inside] + 1F-beta-D-Fructosylsucrose [inside]

Names: TRANS-RXNAVI-26524.ce.brachyexp.1-KESTOTRIOSE_1-KESTOTRIOSE

Source identifiers: ModelSEED rxn29535
MetaNetX MNXR178825
